Naa25 (MGI:MGI:2442563)
GO-CAM causal activity model. Organism: Mus musculus.

Other statements:
- Naa25 (located in cytoplasm) [sequence orthology: GO_REF:0000008]